Regulator: THI2
Species: Saccharomyces cerevisiae S288C
Database: Saccharomyces Genome Database
Regulator gene: YBR240C, Thi2p

Activated targets (8):
- PET18 (YCR020C), Pet18p: Northern assay, cellular response to vitamin B1 starvation
- THI13 (YDL244W), 4-amino-5-hydroxymethyl-2-methylpyrimidine phosphate synthase: Northern assay, cellular response to vitamin B1 starvation
- THI74 (YDR438W), Thi74p: Northern assay, cellular response to vitamin B1 starvation
- THI5 (YFL058W), 4-amino-5-hydroxymethyl-2-methylpyrimidine phosphate synthase: Northern assay, cellular response to vitamin B1 starvation
- THI4 (YGR144W), thiamine thiazole synthase: Northern assay, cellular response to vitamin B1 starvation
- THI73 (YLR004C), Thi73p: Northern assay, cellular response to vitamin B1 starvation
- THI20 (YOL055C), trifunctional hydroxymethylpyrimidine kinase/phosphomethylpyrimidine kinase/thiaminase: Northern assay, cellular response to vitamin B1 starvation
- THI6 (YPL214C), bifunctional hydroxyethylthiazole kinase/thiamine-phosphate diphosphorylase: Northern assay, cellular response to vitamin B1 starvation
